Ortholog: poly(ribitol-phosphate) beta-N-acetylglucosaminyltransferase
KEGG ortholog K22708
Symbol: tarS
EC: 2.4.1.355

Reactions catalysed
- n UDP-N-acetyl-alpha-D-glucosamine + 4-O-(D-Ribitylphospho)n-di[(2R)-1-glycerophospho]-N-acetyl-beta-D-mannosaminyl-(1->4)-N-acetyl-alpha-D-glucosaminyl-diphospho-ditrans,octacis-undecaprenol <=> n UDP + 4-O-(2-N-Acetyl-beta-D-glucosaminyl-D-ribitylphospho)n-di[(2R)-1-glycerophospho]-N-acetyl-beta-D-mannosaminyl-(1->4)-N-acetyl-alpha-D-glucosaminyl-diphospho-ditrans,octacis-undecaprenol (R12014)
- G10558 + UDP-N-acetyl-D-glucosamine <=> G13127 + UDP (R12316)
- n UDP-N-acetyl-D-glucosamine + G13173 <=> n UDP + beta-O-GlcNAcylated WTA (R12872)

Pathways
- Teichoic acid biosynthesis (map00552)

Functional classification
- KEGG Orthology (KO) > Brite Hierarchies > Protein families: metabolism > Glycosyltransferases
- Enzymes > 2. Transferases > 2.4  Glycosyltransferases > 2.4.1  Hexosyltransferases > 2.4.1.355  poly(ribitol-phosphate) beta-N-acetylglucosaminyltransferase
- Glycosyltransferases > Polysaccharide > Bacterial polysaccharide (excluding LPS)

Cross-references
- COG: COG0463
- CAZy: GT2

References
- Brown S et al. Methicillin resistance in Staphylococcus aureus requires glycosylated wall teichoic acids. Proc Natl Acad Sci U S A 109:18909-14 (2012) PMID:23027967
